myo-inositol 1,3,4,6-tetrakisphosphate(8-) (Homo sapiens): relations recorded in HumanCyc
These relations were computed from reaction records, so a cited paper may support only one of the underlying steps.

myo-inositol 1,3,4,6-tetrakisphosphate(8-) is used to produce 1D-myo-inositol 1,3,4,5-tetrakisphosphate(8-).